MNXR159476: Reconversion of open acid form to lactone form of lovastatin

Reaction: diphosphate + H(+) + lovastatin + AMP = ATP + 7-[2,6-dimethyl-8-(2-methyl-1-oxobutoxy)-1,2,6,7,8,8a-hexahydronaphthalen-1-yl]-3,5-dihydroxyheptanoic acid
Mass and charge balanced.
Compounds:
- diphosphate (MNXM11; chebi:33019), HO7P2, charge -3, SMILES [H]OP(=O)([O-])OP(=O)([O-])[O-]
- H(+) (MNXM1; mnx:PROTON), H, charge 1, SMILES [H+]
- lovastatin (MNXM60387; chebi:40303), C24H36O5, charge 0, SMILES CC[C@H](C)C(=O)O[C@H]1C[C@@H](C)C=C2C=C[C@H](C)[C@H](CC[C@@H]3C[C@@H](O)CC(=O)O3)[C@H]21
- AMP (MNXM728294; chebi:456215), C10H12N5O7P, charge -2, SMILES NC1=NC=NC2=C1N=CN2[C@@H]1O[C@H](COP(=O)([O-])[O-])[C@@H](O)[C@H]1O
- ATP (MNXM3; chebi:30616), C10H12N5O13P3, charge -4, SMILES NC1=NC=NC2=C1N=CN2[C@@H]1O[C@H](COP(=O)([O-])OP(=O)([O-])OP(=O)([O-])[O-])[C@@H](O)[C@H]1O
- 7-[2,6-dimethyl-8-(2-methyl-1-oxobutoxy)-1,2,6,7,8,8a-hexahydronaphthalen-1-yl]-3,5-dihydroxyheptanoic acid (MNXM489298; chebi:94971), C24H38O6, charge 0, SMILES CCC(C)C(=O)OC1CC(C)C=C2C=CC(C)C(CCC(O)CC(O)CC(=O)O)C21

The same reaction in each source database:
- BiGG LVACLAChep (Reconversion of open acid form to lactone form of lovastatin): AMP C10H12N5O7P + Diphosphate + Lovastatin lactone form = ATP C10H12N5O13P3 + Lovastatin-hydroxyacid form
